Signed pathway graph from NCI-PID. Organism: Homo sapiens.

response to starvation activates transcription of (+) HNF4A; ACADVL; GCK; HMGCS1; ACADM; PKLR; TAT; UCP2; BDH1; CPT1; IGFBP1; PCK1
FOXA1-2 activates transcription of (+) ALB; AFP; TTR
FOXA2-3 activates transcription of (+) TAT; PCK1; TFRC
HNF1A (dimer) activates transcription of (+) SLC2A2; G6PC; PDX1
CEBP activates transcription of (+) G6PC; TTR
CREB1 activates transcription of (+) G6PC; PCK1
INS represses transcription of (-) ALAS1; IGFBP1
NR3C1 activates transcription of (+) TAT; IGFBP1
chromatin remodeling activates transcription of (+) ALB; AFP
AKT1 activates or gives rise to (+) FOXA2
FOXA2 activates or gives rise to (+) FOXA2
FOXA2 activates transcription of (+) HNF4A; ACADVL; GCK; HMGCS1; ACADM; PKLR; UCP2; BDH1; CPT1; IGFBP1; SLC2A2; KIR6.2; F2; HADH; APOA1; ALAS1; SUR1; NKX2-1; PDX1; LPL; ALDOB; PREF1
HNF4A activates transcription of (+) F2; TTR; APOA1
FOXA1 represses transcription of (-) NKX2-1
FOXA3 activates transcription of (+) G6PC
FOXF1 represses transcription of (-) NKX2-1
HNF1 activates transcription of (+) ALDOB
NF1 activates transcription of (+) ALAS1
SP1 activates transcription of (+) PDX1
SP1/3 activates transcription of (+) F2

Genes (40): ABCC8, ACADM, ACADVL, AFP, AKT1, ALAS1, ALB, ALDOB, APOA1, BDH1, CEBPA, CREB1, DLK1, F2, FOXA1, FOXA2, FOXA3, FOXF1, G6PC1, GCK, HADH, HMGCS1, HNF1A, HNF4A, IGFBP1, INS, KCNJ11, LPL, NF1, NKX2-1, NR3C1, PCK1, PDX1, PKLR, SLC2A2, SP1, TAT, TFRC, TTR, UCP2

Pathway: FOXA2 and FOXA3 transcription factor networks